Organism: Homo sapiens
EC: 1.2.1.19, 1.2.1.28, 1.2.1.3, 1.2.1.36
Location: Cytoplasm
General function: Involved in oxidoreductase activity
Specific function: Binds free retinal and cellular retinol-binding protein-bound retinal. Can convert/oxidize retinaldehyde to retinoic acid (By similarity).
Domains: Aldedh (PF00171)

Reactions:
reaction R02123 (experimental data)
reaction R08385 (experimental data)

Pathways:
Cyclophosphamide Action Pathway (SMP00447); Cyclophosphamide Metabolism Pathway (SMP00604); Ifosfamide Action Pathway (SMP00448); Ifosfamide Metabolism Pathway (SMP00605); Nevirapine Metabolism Pathway (SMP00642); Retinol metabolism (map00830); Retinol Metabolism (SMP00074); Vitamin A Deficiency (SMP00336)

Associated metabolites:
Retinal; NAD; NADH; all-trans-Retinoic acid; FAD; Water; 9-cis-Retinoic acid; 9-cis-Retinal; 13-cis-Retinoic acid; Hydrogen Ion

Gene Ontology:
Biological process: xenobiotic metabolic process; ethanol oxidation; cellular aldehyde metabolic process; retinol metabolic process
Cellular component: cytosol
Function: catalytic activity; oxidoreductase activity
Molecular function: retinal dehydrogenase activity; aldehyde dehydrogenase (NAD) activity; androgen binding; Ras GTPase activator activity
Process: metabolic process; oxidation reduction

References:
PMID 15489334, PMID 19608861, PMID 15164053, PMID 2591967, PMID 8214422, PMID 8493914, PMID 6723659, PMID 4015823, PMID 2987944, PMID 3676276, PMID 2776714

Protein: Retinal dehydrogenase 1 (gene ALDH1A1, UniProt P00352, HMDBP00199, locus 9q21.13); also called ALDH-E1, ALHDII, Aldehyde dehydrogenase family 1 member A1, Aldehyde dehydrogenase, cytosolic, RALDH 1, RalDH1